Candidate Homo sapiens genes, from OCR of the figure and alias matching: NLRP3, NEK7, GSDMD

Caption: Pyroptosis mechanism of ALI in pathological process. (A) In the typical inflammasome pathway, pathogen-associated molecular patterns or injection-associated molecular patterns such as viruses, bacteria, toxins, ATP, or ROS stimulate the inflammasome, which then activates caspase-1 to cleave GSDMD to form pores. (B) Direct activation of caspase-4/5/11 by Gramme-negative LPS followed by cleavage of GSDMD and pyroptosis in atypical inflammasome pathways. This diagram was created on https://app.biorendercom
Paper: Regulated programmed cell death in acute lung injury: from pathogenesis to therapy. Shi-wen Liu, et al. Front Immunol. 2025;16(NA). PMC12325065, F2
Pathway figure: Pyroptosis mechanism of ALI in pathological process
